Organism: Escherichia coli K-12 MG1655
EC: 3.2.1.-
Location: Cytoplasmic
General function: Involved in catalytic activity
Specific function: May hydrolyze mannosyl-D-glycerate to mannose-6- phosphate and glycerate

Pathways
2-O-alpha-mannosyl-D-glycerate degradation (PW002096)

Metabolites
2(alpha-D-Mannosyl-6-phosphate)-D-glycerate; 2-O-(6-Phospho-alpha-D-mannosyl)-D-glycerate; Glyceric acid; Mannose 6-phosphate; Water

Gene Ontology
Function: alpha-mannosidase activity; binding; catalytic activity; cation binding; hydrolase activity; hydrolase activity, acting on glycosyl bonds; hydrolase activity, hydrolyzing O-glycosyl compounds; ion binding; mannosidase activity; metal ion binding; transition metal ion binding; zinc ion binding
Process: alcohol metabolic process; carbohydrate metabolic process; hexose metabolic process; mannose metabolic process; metabolic process; monosaccharide metabolic process; primary metabolic process; small molecule metabolic process

References
PMID 9278503, PMID 16738553, PMID 8905232, PMID 14645248, PMID 9063979

Protein: Alpha-mannosidase mngB (mngB, b0732, UniProt P54746)